Homoserine O-acetyltransferase (gene METAA, UniProt C4Z0T6, HMDBP13992); also called HAT, Homoserine transacetylase, HTA

Organism: Lachnospira eligens ATCC 27750
EC: 2.3.1.31
Specific function: Transfers an acetyl group from acetyl-CoA to L-homoserine, forming acetyl-L-homoserine.
Domains: HTS (PF04204)

Pathways
Biosynthesis of amino acids (map01230); Biosynthesis of secondary metabolites (map01110); Cysteine and methionine metabolism (map00270); L-methionine biosynthesis via de novo pathway; Sulfur metabolism (map00920)

Gene Ontology
Biological process: L-methionine biosynthetic process from homoserine via O-succinyl-L-homoserine and cystathionine
Cellular component: cytoplasm
Molecular function: homoserine O-acetyltransferase activity; homoserine O-succinyltransferase activity

References
PMID 19321416